Curated chemical-gene interactions, Comparative Toxicogenomics Database
Organism: Homo sapiens

The compound results in increased expression of mRNA:
- SLC10A1 (PMID 30639138)

Interactions in context:
- the compound promotes the reaction [ABCC3 protein results in increased uptake of Taurocholic Acid] (PMID 30639138)
- the compound inhibits the reaction [ABCC4 protein results in increased export of Methotrexate] (PMID 21483698)
- the compound inhibits the reaction [ABCG2 protein results in increased export of estrone sulfate] (PMID 21483698)

Effects on cell and tissue processes:
- the compound results in decreased ATP biosynthetic process, in Hepatocytes, Cells, Cultured (PMID 30639138)
- the compound results in decreased cell growth, in Hepatocytes, Cells, Cultured (PMID 30639138)
- the compound results in increased lactate biosynthetic process, in Hepatocytes, Cells, Cultured (PMID 30639138)
- the compound affects regulation of mitochondrial membrane potential, in Hepatocytes, Cells, Cultured (PMID 30639138)

Compound: hippuric acid (MeSH C030514)
